MNXR193721: reaction in the MetaNetX namespace

Reaction: PMF [side 1] + alpha-D-Qui3NAc-(1->3)-alpha-D-Man-(1->3)-alpha-L-Fuc-(1->3)-alpha-D-GalNAc-PP-Und [side 2] = PMF [side 2] + alpha-D-Qui3NAc-(1->3)-alpha-D-Man-(1->3)-alpha-L-Fuc-(1->3)-alpha-D-GalNAc-PP-Und [side 1]
Mass and charge balanced. Transport between compartments.
Compounds:
- PMF (MNXM01; mnx:PMF), H, charge 1, SMILES [H+]
- alpha-D-Qui3NAc-(1->3)-alpha-D-Man-(1->3)-alpha-L-Fuc-(1->3)-alpha-D-GalNAc-PP-Und (MNXM1132639; metacycM:CPD-23922), C83H136N2O25P2, charge -2, SMILES CC(=O)N[C@@H]1[C@@H](O)[C@@H](O[C@@H]2[C@H](O)[C@@H](O[C@H]3[C@H](O)[C@H](O[C@H]4[C@@H](O)[C@@H](CO)O[C@H](OP(=O)([O-])OP(=O)([O-])OC/C=C(/C)CC/C=C(/C)CC/C=C(/C)CC/C=C(/C)CC/C=C(/C)CC/C=C(/C)CC/C=C(/C)CC/C=C(/C)CC/C=C(\C)CC/C=C(\C)CCC=C(C)C)[C@@H]4NC(C)=O)O[C@@H](C)[C@H]3O)O[C@H](CO)[C@H]2O)O[C@H](C)[C@H]1O
EC numbers: 7.5.99.a

The same reaction in each source database:
- MetaCyc RXN-22190: alpha-D-Qui3NAc-(1->3)-alpha-D-Man-(1->3)-alpha-L-Fuc-(1->3)-alpha-D-GalNAc-PP-Und [inside] + H+ [outside] => alpha-D-Qui3NAc-(1->3)-alpha-D-Man-(1->3)-alpha-L-Fuc-(1->3)-alpha-D-GalNAc-PP-Und [outside] + H+ [inside]
